Imam2013 - Metabolic network in Rhodobacter sphaeroides (iRsp1140) (BioModels MODEL1304240000): Pyruvate metabolism
Organism: Cereibacter sphaeroides
21 reactions and 26 genes.

1. dihydrolipoamide dehydrogenase
   EnzymeN6-(dihydrolipoyl)lysine + NAD <=> EnzymeN6-(lipoyl)lysine + NADH + H  (cytosol)
   Genes: RSP_2968 or RSP_0962

2. dihydrolipoamide dehydrogenase
   Dihydrolipoylprotein + NAD <=> Lipoylprotein + NADH + H  (cytosol)
   Genes: RSP_2968 or RSP_0962

3. acetyl-CoA carboxylase biotin
   ATP + Holo-[carboxylase] + HCO3- <=> ADP + Orthophosphate + Carboxybiotin-carboxyl-carrierprotein + H  (cytosol)
   Genes: RSP_0191

4. lactoylglutathione lyase
   (R)-S-Lactoylglutathione <=> Glutathione + Methylglyoxal  (cytosol)
   Genes: RSP_3237 or RSP_0392

5. aldehyde dehydrogenase
   Methylglyoxal + NAD + H2O <=> Pyruvate + NADH + 2 H  (cytosol)
   Genes: RSP_2372

6. pyruvate carboxylase
   ATP + Pyruvate + HCO3- => ADP + Orthophosphate + Oxaloacetate + H  (cytosol)
   Genes: RSP_2090

7. phosphoenolpyruvate carboxykinase
   ATP + Oxaloacetate => ADP + Phosphoenolpyruvate + CO2  (cytosol)
   Genes: RSP_1680

8. oxaloacetate carboxy-lyase (pyruvate-forming)
   Oxaloacetate + H => Pyruvate + CO2  (cytosol)
   Genes: RSP_1217 or RSP_1593

9. lactate dehydrogenase
   (S)-Lactate + FMN + H <=> Pyruvate + ReducedFMN  (cytosol)
   Genes: RSP_0829

10. D-lactate dehydrogenase
   (R)-Lactate + NAD <=> Pyruvate + NADH + H  (cytosol)
   Genes: RSP_0407

11. pyruvate phosphate dikinase
   ATP + Pyruvate + Orthophosphate => AMP + Phosphoenolpyruvate + Diphosphate + H  (cytosol)
   Genes: RSP_1859

12. putative hydroxyacylglutathione hydrolase (glyoxalase II) (GLX II) protein
   (R)-S-Lactoylglutathione + H2O => Glutathione + (R)-Lactate + H  (cytosol)
   Genes: RSP_2294 or RSP_0204

13. (R)-Lactate:ferricytochrome-c 2-oxidoreductase
   (R)-Lactate + 2 Ferricytochromec => Pyruvate + 2 Ferrocytochromec + 2 H  (cytosol)
   Genes: RSP_0177 or RSP_2120

14. malic enzyme
   (S)-Malate + NADP => Pyruvate + CO2 + NADPH  (cytosol)
   Genes: RSP_1217 or RSP_1593

15. isopropylmalate/homocitrate synthase
   (2S)-2-Isopropylmalate + CoA + H <=> Acetyl-CoA + 3-Methyl-2-oxobutanoicacid + H2O  (cytosol)
   Genes: RSP_4159 or RSP_2330 or RSP_2723

16. phosphotransacetylase
   Acetyl-CoA + Orthophosphate <=> CoA + Acetylphosphate  (cytosol)
   Genes: RSP_4009 or RSP_1255

17. acetyl-CoA hydrolase/transferase family protein
   Acetyl-CoA + H2O => CoA + Acetate + H  (cytosol)
   Genes: RSP_0029

18. acetyl-coenzyme A synthetase
   ATP + Acetate + CoA => AMP + Diphosphate + Acetyl-CoA  (cytosol)
   Genes: RSP_0579

19. acetyl-CoA:2-oxoglutarate C-acetyltransferase
   Acetyl-CoA + H2O + 2-Oxoglutarate => (R)-2-Hydroxybutane-1,2,4-tricarboxylate + CoA + H  (cytosol)
   Genes: RSP_0529

20. acetate kinase
   ATP + Acetate => ADP + Acetylphosphate  (cytosol)
   Genes: RSP_1254

21. aldehyde dehydrogenase
   (S)-Lactaldehyde + NAD + H2O <=> (S)-Lactate + NADH + 2 H  (cytosol)
   Genes: RSP_2372

Genes: RSP_1680, RSP_2090, RSP_0579, RSP_2968, RSP_0962, RSP_1254, RSP_4009, RSP_1255, RSP_0191, RSP_0029, RSP_0829, RSP_0407, RSP_3237, RSP_0392, RSP_2294, RSP_0204, RSP_1217, RSP_1593, RSP_1859, RSP_4159, RSP_2330, RSP_2723, RSP_2372, RSP_0177, RSP_2120, RSP_0529